Inhibition, Phospholipase A leads to Increase, Mitochondrial dysfunction
Key event relationship 3154, AOP-Wiki
Upstream event: Inhibition, Phospholipase A
Downstream event: Increase, Mitochondrial dysfunction

Part of:
- Phospholipase A2 (LPLA2) inhibitors leading to hepatotoxicity (AOP 130)